MNXR151801: ATP:L-xylulose 1-phosphotransferase

Reaction: Lyxulose (MNXM1371094) + H(+) (MNXM1) + ATP (MNXM3) = ADP (MNXM40333) + L-xylulose 1-phosphate (MNXM738644)
Mass and charge balanced.
Compounds:
- Lyxulose (MNXM1371094; chebi:165240), C5H10O5, charge 0, SMILES OCC1(O)OC[C@H](O)[C@H]1O
- H(+) (MNXM1; mnx:PROTON), H, charge 1, SMILES [H+]
- ATP (MNXM3; chebi:30616), C10H12N5O13P3, charge -4, SMILES NC1=NC=NC2=C1N=CN2[C@@H]1O[C@H](COP(=O)([O-])OP(=O)([O-])OP(=O)([O-])[O-])[C@@H](O)[C@H]1O
- ADP (MNXM40333; chebi:456216), C10H12N5O10P2, charge -3, SMILES NC1=NC=NC2=C1N=CN2[C@@H]1O[C@H](COP(=O)([O-])OP(=O)([O-])[O-])[C@@H](O)[C@H]1O
- L-xylulose 1-phosphate (MNXM738644; chebi:28566), C5H11O8P, charge 0, SMILES O=C(COP(=O)(O)O)[C@H](O)[C@@H](O)CO
EC numbers: 2.7.1.5 (rhamnulokinase)

The same reaction in each source database:
- ModelSEED rxn01390 (ATP:L-xylulose 1-phosphotransferase; R01902): ATP + L-Lyxulose = ADP + H+ + L-Xylulose 1-phosphate
